L-lysine biosynthesis via DAP pathway in Buchnera aphidicola subsp. Baizongia pistaciae (strain Bp)

Class: Amino-acid biosynthesis

Sub-pathway: (S)-tetrahydrodipicolinate from L-aspartate
Step 1 of 4: Bifunctional aspartokinase/homoserine dehydrogenase, gene thrA (bbp_183), UniProt Q89AR4, EC 2.7.2.4, 1.1.1.3
  L-aspartate 4-semialdehyde + NADPH + H(+) => L-homoserine + NADP(+) [RHEA:15761]
  L-aspartate 4-semialdehyde + NADH + H(+) => L-homoserine + NAD(+) [RHEA:15757]
  L-aspartate + ATP => 4-phospho-L-aspartate + ADP [RHEA:23776]
  Cofactors: a metal cation
  Function: Bifunctional aspartate kinase and homoserine dehydrogenase that catalyzes the first and the third steps toward the synthesis of lysine, methionine and threonine from aspartate.
  Evidence for the pathway: by similarity
Step 2 of 4: Aspartate-semialdehyde dehydrogenase, gene asd (bbp_398), UniProt Q89AB8, EC 1.2.1.11
  L-aspartate 4-semialdehyde + phosphate + NADP(+) = 4-phospho-L-aspartate + NADPH + H(+) [RHEA:24284]
  Function: Catalyzes the NADPH-dependent formation of L-aspartate-semialdehyde (L-ASA) by the reductive dephosphorylation of L-aspartyl-4-phosphate.
  Evidence for the pathway: by sequence model
Step 3 of 4: 4-hydroxy-tetrahydrodipicolinate synthase, gene dapA (bbp_090), UniProt Q89AY0, EC 4.3.3.7
  L-aspartate 4-semialdehyde + pyruvate = (2S,4S)-4-hydroxy-2,3,4,5-tetrahydrodipicolinate + H2O + H(+) [RHEA:34171]
  Location: Cytoplasm
  Function: Catalyzes the condensation of (S)-aspartate-beta-semialdehyde [(S)-ASA] and pyruvate to 4-hydroxy-tetrahydrodipicolinate (HTPA).
  Evidence for the pathway: by sequence model
Step 4 of 4: 4-hydroxy-tetrahydrodipicolinate reductase, gene dapB (bbp_136), UniProt P59474, EC 1.17.1.8
  (S)-2,3,4,5-tetrahydrodipicolinate + NAD(+) + H2O = (2S,4S)-4-hydroxy-2,3,4,5-tetrahydrodipicolinate + NADH + H(+) [RHEA:35323]
  (S)-2,3,4,5-tetrahydrodipicolinate + NADP(+) + H2O = (2S,4S)-4-hydroxy-2,3,4,5-tetrahydrodipicolinate + NADPH + H(+) [RHEA:35331]
  Location: Cytoplasm
  Function: Catalyzes the conversion of 4-hydroxy-tetrahydrodipicolinate (HTPA) to tetrahydrodipicolinate.
  Evidence for the pathway: by sequence model

Sub-pathway: LL-2,6-diaminopimelate from (S)-tetrahydrodipicolinate (succinylase route)
Step 1 of 3: 2,3,4,5-tetrahydropyridine-2,6-dicarboxylate N-succinyltransferase, gene dapD (bbp_211), UniProt Q89AP4, EC 2.3.1.117
  (S)-2,3,4,5-tetrahydrodipicolinate + succinyl-CoA + H2O = (S)-2-succinylamino-6-oxoheptanedioate + CoA [RHEA:17325]
  Location: Cytoplasm
  Evidence for the pathway: by sequence model
Step 3 of 3: Succinyl-diaminopimelate desuccinylase, gene dapE (bbp_089), UniProt Q89AY1, EC 3.5.1.18
  N-succinyl-(2S,6S)-2,6-diaminopimelate + H2O = (2S,6S)-2,6-diaminopimelate + succinate [RHEA:22608]
  Cofactors: Zn(2+), Co(2+)
  Evidence for the pathway: by sequence model

Sub-pathway: DL-2,6-diaminopimelate from LL-2,6-diaminopimelate
Step 1 of 1: Diaminopimelate epimerase, gene dapF (bbp_533), UniProt P59582, EC 5.1.1.7
  (2S,6S)-2,6-diaminopimelate = meso-2,6-diaminopimelate [RHEA:15393]
  Location: Cytoplasm
  Evidence for the pathway: by sequence model

Sub-pathway: L-lysine from DL-2,6-diaminopimelate
Step 1 of 1: Diaminopimelate decarboxylase, gene lysA (bbp_388), UniProt Q89AC6, EC 4.1.1.20
  meso-2,6-diaminopimelate + H(+) = L-lysine + CO2 [RHEA:15101]
  Cofactors: pyridoxal 5'-phosphate
  Function: Specifically catalyzes the decarboxylation of meso-diaminopimelate (meso-DAP) to L-lysine.
  Evidence for the pathway: by sequence model
